Pathway figure: Extracellular Nucleosomes Accelerate Microglial Inflammation via C-Type Lectin Receptor 2D and Toll-Like Receptor 9 in mPFC of Mice With Chronic Stress
Paper: Extracellular Nucleosomes Accelerate Microglial Inflammation via C-Type Lectin Receptor 2D and Toll-Like Receptor 9 in mPFC of Mice With Chronic Stress. Huanghui Wu, et al. Front Immunol. 2022;13:854202. PMC9276970, F9
Possible Homo sapiens genes, matched automatically to the figure's text: CLEC2D, TLR9, MYD88, CASP1, NLRP3, IL1B

Caption: Graphical summary. Working model illustrating extracellular nucleosomes promoted microglial ROS production, primed NF-κB signaling pathway, and activated NLRP3 inflammasome via Clec2d and TLR9 in mPFC during chronic stress.
